(1S,4R)-fenchone (cpd39215) in ModelSEED biochemistry

formula C10H16O, charge 0; SMILES CC1(C)C(=O)[C@@]2(C)CC[C@@H]1C2; InChIKey LHXDLQBQYFFVNW-XCBNKYQSSA-N

Synonyms: (+)-2-fenchanone; (+)-fenchan-2-one; (+)-fenchone; (1S)-(+)-fenchone; (1S)-fenchone; (1S,4R)-(+)-2-fenchanone; (1S,4R)-(+)-fenchan-2-one; (1S,4R)-(+)-fenchone

ChEBI 165

Formed in:
- NAD + Fenchyl alcohol <=> NADH + H+ + (1S,4R)-fenchone (rxn50064)
- NADP + Fenchyl alcohol <=> NADPH + H+ + (1S,4R)-fenchone (rxn50065)